# pld-1, Protein PLD-1 (Caenorhabditis elegans)

Lipid-related gene in the LIPID MAPS Proteome Database (LMP007850). Gene ID 173876. UniProt G5EDU3.

Synonyms: CELE_C04G6.3
GO function: catalytic activity (IEA); phosphatidylinositol binding (IEA)
Domains: Phospholipase D family; Phospholipase D, eukaryota; Phospholipase D/Transphosphatidylase; Phox homologous domain; Pleckstrin homology domain